Left side:
- 2 x 3-hydroxyanthranilate: CHEBI:36559; formula C7H6NO3, charge -1; SMILES Nc1c(O)cccc1C(=O)[O-]
- 3 x O2 [dioxygen]: CHEBI:15379; formula O2, charge 0; SMILES O=O
Right side:
- cinnavalinate [cinnavalininate(2-)]: CHEBI:140728; formula C14H6N2O6, charge -2
- 3 x H2O2 [hydrogen peroxide]: CHEBI:16240; formula H2O2, charge 0; SMILES OO
Status: approved, chemically balanced.

Literature: PMID:4318521

These participants make up RHEA:86543: 2 3-hydroxyanthranilate + 3 O2 = cinnavalinate + 3 H2O2
